Reaction: acetyl-CoA (MNXM1104266) + N-phenylhydroxylamine (MNXM3319) = CoA (MNXM727276) + N-Acetoxyarylamine (MNXM727414)
Not balanced or not checked.
Compounds:
- acetyl-CoA (MNXM1104266; chebi:57288), C23H34N7O17P3S, charge -4, SMILES CC(=O)SCCNC(=O)CCNC(=O)[C@H](O)C(C)(C)COP(=O)([O-])OP(=O)([O-])OC[C@H]1O[C@@H](N2C=NC3=C2N=CN=C3N)[C@H](O)[C@@H]1OP(=O)([O-])[O-]
- N-phenylhydroxylamine (MNXM3319; chebi:28902), C6H7NO, charge 0, SMILES ONC1=CC=CC=C1
- CoA (MNXM727276; chebi:57287), C21H32N7O16P3S, charge -4, SMILES CC(C)(COP(=O)([O-])OP(=O)([O-])OC[C@H]1O[C@@H](N2C=NC3=C2N=CN=C3N)[C@H](O)[C@@H]1OP(=O)([O-])[O-])[C@@H](O)C(=O)NCCC(=O)NCCS
- N-Acetoxyarylamine (MNXM727414; seedM:cpd01753)

The same reaction in each source database:
- ModelSEED: Acetyl-CoA + N-Hydroxyarylamine = CoA + N-Acetoxyarylamine

Names: Acetyl-CoA:N-hydroxyarylamine O-acetyltransferase; R08386; N-hydroxyarylamine O-acetyltransferase
EC numbers: 2.3.1.118 (N-hydroxyarylamine O-acetyltransferase)
Source identifiers: ModelSEED rxn02825
MetaNetX MNXR134407
